MNXR191970: Maltose 6 phosphate glucosidase

Reaction: alpha-maltose 6'-phosphate + H2O = D-glucose + D-glucose 6-phosphate
Mass and charge balanced.
EC numbers: 3.2.1.122 (maltose-6'-phosphate glucosidase)

The same reaction in each source database:
- BiGG MAL6PG (Maltose 6 phosphate glucosidase): D-Glucose 6-phosphate + D-Glucose = H2O H2O + Maltose 6'-phosphate
- KEGG R00838 (maltose-6'-phosphate 6-phosphoglucohydrolase): H2O + Maltose 6'-phosphate <=> D-Glucose + D-Glucose 6-phosphate
- KEGG R06115: H2O + Maltose 6'-phosphate <=> D-Glucose + D-Glucose 6-phosphate
- MetaCyc MALTOSE-6-PHOSPHATE-GLUCOSIDASE-RXN: maltose 6'-phosphate + H2O => D-glucopyranose + D-glucopyranose 6-phosphate
- Rhea 20421: alpha-maltose 6'-phosphate + H2O = D-glucose 6-phosphate + D-glucose
- SABIO-RK 1179: H2O + Maltose 6'-phosphate = D-Glucose 6-phosphate + D-Glucose
- ModelSEED rxn00607 (Maltose-6'-phosphate 6-phosphoglucohydrolase; R00838): H2O + maltose-6-phosphate = D-Glucose + D-glucose-6-phosphate
- VMH MALT6PH: Water + Maltose 6-phosphate => D-glucose + D-Glucose 6-phosphate
